# superkiller protein 3
KEGG ortholog K12600
Symbol: SKI3, TTC37

[Pathways]
- RNA degradation (map03018)

[Diseases]
- Tricho-hepato-enteric syndrome (H01805)

[Functional classification]
- KEGG Orthology (KO) > Brite Hierarchies > Protein families: genetic information processing > Messenger RNA biogenesis
- Messenger RNA biogenesis > Eukaryotic type > mRNA degradation factors > 3'-5' decay > Ski complex

[Genes in model organisms]
- Homo sapiens (human): SKIC3
- Mus musculus (house mouse): Skic3
- Drosophila melanogaster (fruit fly): CG8777
- Saccharomyces cerevisiae (budding yeast): SKI3
- Arabidopsis thaliana (thale cress): AT1G76630
- Rattus norvegicus (rat): Skic3
- Danio rerio (zebrafish): skic3
- Schizosaccharomyces pombe (fission yeast): ski3
- Oryza sativa japonica (Japanese rice): 4349298

[Cross-references]
- COG: COG0457

[References]
- Brown JT et al. The yeast antiviral proteins Ski2p, Ski3p, and Ski8p exist as a complex in vivo. RNA 6:449-57 (2000) doi:10.1017/s1355838200991787
